(4Z,7Z,10Z,13Z,15E,17S,19Z)-17-hydroperoxydocosa-4,7,10,13,15,19-hexaenoate (cpd32632) in ModelSEED biochemistry

formula C22H31O4, charge -1, mass 359.484; SMILES CC/C=C\C[C@@H](/C=C/C=C\C/C=C\C/C=C\C/C=C\CCC(=O)[O-])OO; InChIKey BNHQALRBDJVUQB-YTQNUIGOSA-M

Synonyms: (17S)-HpDHA; (17S)-HPDHA(1-); (17S)-HPDoHE(1-); (17S)-hydroperoxy-(4Z,7Z,10Z,13Z,15E,19Z)-docosahexaenoate; (4Z,7Z,10Z,13Z,15E,17S,19Z)-hydroperoxydocosahexaenoate; 17S-hydroperoxydocosahexaenoate

MetaCyc CPD66-80; ChEBI 133795

Formed in:
- O2 + Docosahexaenoic acid => (4Z,7Z,10Z,13Z,15E,17S,19Z)-17-hydroperoxydocosa-4,7,10,13,15,19-hexaenoate (rxn44569)
- H2O + (4Z,7Z,10Z,13Z,15E,17S,19Z)-17-hydroxydocosa-4,7,10,13,15,19-hexaenoate => 2 GSH + (4Z,7Z,10Z,13Z,15E,17S,19Z)-17-hydroperoxydocosa-4,7,10,13,15,19-hexaenoate (rxn60390)
Consumed in:
- NADPH + H+ + (4Z,7Z,10Z,13Z,15E,17S,19Z)-17-hydroperoxydocosa-4,7,10,13,15,19-hexaenoate => H2O + NADP + (4Z,7Z,10Z,13Z,15E,17S,19Z)-17-hydroxydocosa-4,7,10,13,15,19-hexaenoate (rxn41011, EC 1.11.1.-)
- O2 + (4Z,7Z,10Z,13Z,15E,17S,19Z)-17-hydroperoxydocosa-4,7,10,13,15,19-hexaenoate => (10S,17S)-diHpDHA (rxn59746)
- (4Z,7Z,10Z,13Z,15E,17S,19Z)-17-hydroperoxydocosa-4,7,10,13,15,19-hexaenoate => H2O + (16S,17S)-epoxy-protectin (rxn59899)